Hypothetical model illustrating the multiple actions of HVH-2930 on the HER2 signaling pathway and the HSP90-HSF1 axis in trastuzumab-resistant HER2-positive breast cancer
The HSP90 inhibitor HVH-2930 exhibits potent efficacy against trastuzumab-resistant HER2-positive breast cancer. Minsu Park, et al. Theranostics. 2024;14(6). PMC11024854, F8

Hypothetical model illustrating the multiple actions of HVH-2930 on the HER2 signaling pathway and the HSP90-HSF1 axis in trastuzumab-resistant HER2-positive breast cancer. HVH-2930 exerts potent antitumor activity by addressing trastuzumab resistance in HER2-positive breast cancer without triggering the HSR. As a novel C-terminal HSP90 inhibitor, HVH-2930 downregulates full-length HER2, p95HER2, and other HER family members. It also attenuates heterodimerization of HER2/HER3 or HER2/EGFR, leading to the disruption of multiple survival pathways, including PI3K/AKT and MEK/ERK signaling. These phenomena are associated with the direct modulation of the HSP90 chaperone complex without HSF1 activation. Furthermore, the impairment of the HSP90-HSF1 axis by HVH-2930 leads to the suppression of CSC-like properties and the downregulation of MDR1, a multidrug efflux pump. In trastuzumab-resistant xenograft models, HVH-2930 retards tumor growth and angiogenesis, and impedes metastatic ability. Notably, the combination of HVH-2930 and paclitaxel eliminates both rapidly proliferating cancer cells and CSCs, resulting in a synergistic increase in antitumor efficacy
